A drug

Efficacy:
Deodorant

The drug described above: Chlorophyllin copper complex (USAN)
KEGG drug D03638

Classification:
Risk category of Japanese OTC drugs > Third-class OTC drugs > Inorganic and organic chemicals > Copper chlorophyllin

Comment:
Usually sodium but sometimes sodium and potassium

Cross-references:
PubChem: 17397741
